Pathway figure: Metabolic network of tomato cells
Paper: Modelling central metabolic fluxes by constraint-based optimization reveals metabolic reprogramming of developing Solanum lycopersicum (tomato) fruit. Sophie Colombié, et al. Plant J. 2015 Jan;81(1):24-39. PMC4309433, Figure 1
Possible Homo sapiens genes, matched automatically to the figure's text: TK1, TK2, GAPDH, CIT, FAS, PEPC, CS, MAL, SCO1

Caption: The metabolic network of tomato cells. The system is a cell with symbolic subcellular compartments. Each colour indicates a pathway: green for the TCA cycle; blue for glycolysis; orange for the pentose phosphate pathway; pink for sucrose and starch synthesis; and yellow for the fluxes towards external metabolites, which are in presented in blue boxes. Imported metabolites are in red boxes. The compartmentation indicated in the figure is reminiscent of the physiological situation, and for the sake of clarity co–factors were omitted. Irreversible reactions are indicated by unidirectional arrows. The illustration was designed with omix (Droste et al., ).
